N-(3-pyridyl)indomethacinamide
Homo sapiens, Comparative Toxicogenomics Database, MeSH C460873

Effects on cell and tissue processes:
- [bufalin affects indole metabolic process] which results in increased abundance of N-(3-pyridyl)indomethacinamide, in A549 Cells (PMID 36924737)
